A KEGG ortholog group

## Reactions catalysed
Guanine + H2O <=> Xanthine + Ammonia (R01676)

## Pathways
Purine metabolism (map00230)
Metabolic pathways (map01100)
Nucleotide metabolism (map01232)

## Modules
Guanine ribonucleotide degradation, GMP => Urate (M00959)

## Functional classification
Enzymes > 3. Hydrolases > 3.5  Acting on carbon-nitrogen bonds, other than peptide bonds > 3.5.4  In cyclic amidines > 3.5.4.3  this ortholog

The ortholog described above: guanine deaminase
KEGG ortholog K01487
Symbol: guaD, GDA
EC: 3.5.4.3

## Genes in model organisms
Homo sapiens (human): GDA
Mus musculus (house mouse): Gda
Drosophila melanogaster (fruit fly): DhpD
Saccharomyces cerevisiae (budding yeast): GUD1
Escherichia coli K-12 MG1655: guaD
Bacillus subtilis subsp. subtilis 168: guaD
Rattus norvegicus (rat): Gda
Danio rerio (zebrafish): gda
Schizosaccharomyces pombe (fission yeast): gud1
Pseudomonas aeruginosa PAO1: PA0134, PA1521, PA2499
Synechocystis sp. PCC 6803: sll0051

## Cross-references
COG: COG0402
GO: 0008892

## References
Nygaard P et al. Bacillus subtilis guanine deaminase is encoded by the yknA gene and is induced during growth with purines as the nitrogen source. Microbiology 146 Pt 12:3061-9 (2000) doi:10.1099/00221287-146-12-3061
Saint-Marc C and Daignan-Fornier B. GUD1 (YDL238c) encodes Saccharomyces cerevisiae guanine deaminase, an enzyme expressed during post-diauxic growth. Yeast 21:1359-63 (2004) doi:10.1002/yea.1186
